High glucose on inflamed human vascular smooth muscle cells
Inflammation, glucose, and vascular cell damage: the role of the pentose phosphate pathway. Concepción Peiró, et al. Cardiovasc Diabetol. 2016;15:82. PMC4888494, F8

Effects of high glucose on inflamed human vascular smooth muscle cells. (a and b) Under low or high extracellular glucose and in the absence of cytokine activation, the cell regulates the entry of glucose. (c) However, activation with IL1β augments GLUT-dependent glucose uptake ①, enhances PPP activity ② and GSH levels ③, and activates NADPH oxidase ④ and pro-inflammatory signalling ⑤. (d) When the cytokine activation coexists with high concentrations of extracellular glucose, the increased glucose entering the cell ① is partially diverted through an over-stimulated PPP ②, resulting in a pro-oxidant environment ③ that cannot be counterbalanced by a reduced regeneration of GSH ④, leading to enhanced inflammation and ultimately to tissue damage ⑤

Text mining of the figure suggests these Homo sapiens genes: SLC2A1, DECR1, IL18, IL1R1, CYBA, CYBB, DUOX1, DUOX2, NCF1, NCF2, NCF4, NOX1, NOX3, NOX4, NOX5, RAC1, NOS2, ISYNA1
